Ortholog: CRS2-associated factor 2, chloroplastic
KEGG ortholog K27710
Symbol: CAF2

Functional classification:
* KEGG Orthology (KO) > Brite Hierarchies > Protein families: genetic information processing > Spliceosome
* Spliceosome > Other splicing related proteins > Spliceosome associated proteins (SAPs) > Other SAPs

Genes in model organisms:
* Arabidopsis thaliana (thale cress): CAF2
* Oryza sativa japonica (Japanese rice): 4326994

References:
* Asakura Y and Barkan A. Arabidopsis orthologs of maize chloroplast splicing factors promote splicing of orthologous and species-specific group II introns. Plant Physiol 142:1656-63 (2006) PMID:17071648
